MNXR196689: chlorophyllase

Reaction: pheophytin b + H2O = pheophorbide b + phytol
Mass and charge balanced.
Compounds:
- pheophytin b (MNXM1108362; chebi:38256), C55H72N4O6, charge 0, SMILES C=CC1=C(C)/C2=C/C3=N/C(=C4\C5=C(C(=O)[C@@H]4C(=O)OC)C(C)=C(/C=C4\N=C(/C=C/1N2)C(C=O)=C4CC)N5)[C@@H](CCC(=O)OC/C=C(\C)CCC[C@H](C)CCC[C@H](C)CCCC(C)C)[C@@H]3C
- H2O (WATER; mnx:WATER), H2O, charge 0, SMILES [H]O[H]
- pheophorbide b (MNXM1368746; chebi:38258), C35H34N4O6, charge 0, SMILES C=CC1=C(C)/C2=C/C3=N/C(=C4\C5=C(C(=O)[C@@H]4C(=O)OC)C(C)=C(/C=C4\N=C(/C=C/1N2)C(C=O)=C4CC)N5)[C@@H](CCC(=O)O)[C@@H]3C
- phytol (MNXM2712; chebi:17327), C20H40O, charge 0, SMILES C/C(=C\CO)CCC[C@H](C)CCC[C@H](C)CCCC(C)C
EC numbers: 3.1.1.14 (chlorophyllase)

The same reaction in each source database:
- MetaCyc RXN-12686: pheophytin b + H2O => H+ + pheophorbide b + phytol
